A drug

[Properties]
  Formula: C25H24N2O4S
  Exact mass: 448.1457
  Mol weight: 448.54

[Efficacy]
  Platelet aggregation inhibitor, COX inhibitor

[Targets]
  PTGS1 (COX1)
  PTGS2 (COX2)

Name of this drug: Pamicogrel (JAN/INN)
KEGG drug D01090

[Classification]
  Target-based classification of drugs > Enzymes > Oxidoreductases (EC1) > Prostaglandin synthase > PTGS1 (COX1)
  Target-based classification of drugs > Enzymes > Oxidoreductases (EC1) > Prostaglandin synthase > PTGS2 (COX2)

[Cross-references]
  CAS: 101001-34-7
  PubChem: 7848153
  ChEBI: 31957
  LigandBox: D01090
